Decreased, Neuronal network function in adult brain leads to Impairment, Learning and memory
Key event relationship 634, AOP-Wiki
Upstream event: Decreased, Neuronal network function in adult brain
Downstream event: Impairment, Learning and memory

Taxa (evidence): human (high), mouse (high), rat (high)

Part of:
- Binding of agonists to ionotropic glutamate receptors in adult brain causes excitotoxicity that mediates neuronal cell death, contributing to learning and memory impairment. (AOP 48)

Description:
It is well established in the existing literature that NMDA receptor–dependent synaptic potentiation (LTP) and depression (LTD) are two forms of activity directly linked to long-term changes in synaptic efficacy and plasticity, the fundamental processes underlying learning and memory. The best characterized form of LTP occurs in the CA3-CA1 region of the hippocampus, in which LTP is initiated by transient activation of NMDARs that leads to a persistent increase in synaptic transmission through AMPA receptors (Benke et al., 1998) that can be achieved either through increasing the number of AMPA receptors at the post-synaptic surface or by increasing the single channel conductance of the receptors expressed. It has been shown that LTP in the CA1 region of the hippocampus could be accounted for by these two mechanisms (Benke et al 1998).
The degree of activity of NMDARs is determined in part by extracellular Mg(2+) and by the co-agonists for this receptor, glycine and D-serine. During strong stimulation, a relief of the voltage-dependent block of NMDARs by Mg(2+) provides a positive feedback for NMDAR Ca(2+) influx into postsynaptic CA1 spines. The induction of LTP at CA3-CA1 synapses requires further signal amplification of NMDAR activity. Src family kinases (SFKs) play a "core" role in the induction of LTP by enhancing the function and expression of NMDARs. At CA3-CA1 synapses, NMDARs are largely composed of NR1 (NMDA receptor subunit 1)-NR2A or NR1-NR2B containing subunits. Recent, but controversial, evidence has correlated NR1-NR2A receptors with the induction of LTP and NR1-NR2B receptors with LTD. However, LTP can be induced by activation of either subtype of NMDAR and the ratio of NR2A:NR2B receptors has been proposed as an alternative determinant of the direction of synaptic plasticity. Many transmitters and signal pathways can modify NMDAR function and expression and, for a given stimulus strength, they can potentially lead to a change in the balance between LTP and LTD (MacDonald et al., 2006).
Mammalian learning and memory is one of the outcomes of the functional expression of neurons connected into neural networks. Neuronal damage or cell death induced by chemical compounds disrupts integration and transmission of information through neural networks thereby setting the stage for subsequent impairment of learning and memory. Exposure to chemicals that will increase the risk of functional neuronal network damage lead to learning and memory impairment.

Biological plausibility:
Long-term potentiation (LTP) is a long-lasting increase in synaptic efficacy after high-frequency stimulation of afferent fibers, and its discovery
potentiated the idea that individual synapses possess the properties expected for learning and memory (reviewed in Lynch et al., 2014). Moreover, LTP
is intimately related to the theta rhythm, an oscillation long-associated with learning. Learning-induced enhancement in neuronal excitability, a
measurement of neural network function, has also been shown in hippocampal neurons following classical conditioning in several experimental approaches (reviewed in Saar and Barkai, 2003).
On the other hand, memory requires the increase in magnitude of EPSCs to be developed quickly and to be persistent for a at least a few weeks without
disturbing already potentiated contacts. Once again, a substantial body of evidence have demonstrated that tight connection between LTP and diverse
instances of memory exist (reviewed in Lynch et al., 2014).
The recent studies suggest that NMDA receptor-dependent long-term depression of both LTD and LTP is usually accompanied by morphological changes in spines. LTD is characterized by long lasting dendritic spine shrinkage and reduced F-actin polymerization, in addition to reduced numbers of synaptic AMPA receptors. Moreover, the actin binding protein cofilin has been implicated in mediating such synaptic structural plasticity (Chen et al., 2007). If sustained, such LTD-changes in hippocampus or cortex, triggered by NMDARs overactivation could lead to synaptic dysfunction, contributing to learning and memory damage (Calabrese et al., 2014).

Empirical evidence:
Include consideration of temporal concordance here
A series of important findings support that the biochemical changes that happen after induction of LTP also occur during memory acquisition, showing
temporality between the two KEs (reviewed in Lynch et al., 2014).
Furthermore, a review of Morris water maze (MWM)data as a tool to investigate spatial learning and memory in laboratory rats also pointed to the
disconnection between neuronal networks rather than brain damage of certain regions is responsible for the impairment of MWM performance(D'Hooge and De Deyn, 2001). Functional integrated neural networks that involve the coordination action of different brain regions are consequently important for spatial learning and MWM performance.
Morris et al. 1986 found that blocking the NMDA receptor with AP5 inhibits spatial learning in rats. More importantly, in the same study they measured
brain electrical activity and recorded that this agent also inhibits LTP, however, they did not prove that spatial learning and LTP inhibition are
causally related (Morris et al., 1986). Since then a number of NMDA receptor antagonists have been studied for their ability to induce impairment
of learning and memory. It is worth mentioning that similar findings have been found in human subjects, where by combining behavioural and electrophysiological data from patients with temporal lobe epilepsy exposed to ketamine, the involvement of NMDA receptors in human memory processes was demonstrated (Grunwald et al., 1999).
Domoic Acid (DomA):
Mice exposed to DomA (2.0 mg/kg) showed impairment of the acquisition of the place task in the Morris water maze (Petrie et al., 1992). These animals also failed to select the appropriate problem-solving strategies in their attempt to search for the underwater platform (longer escape latencies than controls) (Petrie et al., 1992). This impairment of acquisition and retention of this spatial navigation task by DomA, was associated with neuronal damage not only in the hippocampus, but also in limbic brain regions (Petrie et al., 1992).
Similar results were obtained in a different study that also utilized the Morris water maze but in rats (Kuhlmann and Guilarte, 1997). These animals
received DomA (1.5 or 3.0 mg/kg i.p.) and exhibited significant learning deficits while animals treated with a lower dose (0.75 mg/kg) showed no deficits.
By incorporating in the test a visual cue trial (a black flag was positioned over the goal platform to eliminate the learning and memory components), it was possible to rule out sensory and motor deficits in the treated animals unable to solve the task (Kuhlmann and Guilarte, 1997).
Rats were examined using a neurobehavioral test battery (passive avoidance, auditory startle and conditioned avoidance) after DomA treatment with 0, 0.22, 0.65, or 1.32 mg/kg i.p. that caused hardly any measurable brain injury (Sobotka et al., 1996). Approximately 25% of the animals that received the higher dose (1.32 mg/kg) DomA died or were euthanized. Surviving animals were assessed three days after exposure and showed changes on the auditory startle test (Sobotka et al., 1996). This effect was limited to exaggerated startle responses as measured by mean-response amplitude changes and did not include changes in habituation, suggesting the presence of behavioural hyper-reactivity rather than memory impairment. No change on the other two measures of avoidance learning was detected for all DomA treated groups compared to controls (Sobotka et al., 1996).
In an experimental approach aiming to evaluate single versus repeated doses of DomA on learning and memory, adult mice were treated with single or four i.p. injections of 1.0 or 2.0 mg/kg over a seven day period. All animals were tested on a spatial delayed matching-to-sample test in Morris water maze (Clayton et al., 1999). Animals given a single dose of 2.0 mg/kg DomA performed more poorly than controls on “nonalternation” test days; sessions in which the correct response was the same as the preceding day (Clayton et al., 1999). This finding implies that DomA-treated animals had difficulty recalling information after a 24 h delay period and were exhibiting behavioural signs similar to human antegrade amnesia. Animals exposed to multiple doses displayed initially greater general symptomatology but after recovery, did not show greater cognitive impairment than subjects treated
with a single injection (Clayton et al., 1999).
In the only study where DomA i.v. administration was tested in relation to impairment of learning and memory, rats were dosed with 0.04 μg DomA/kg (and
diazepam, ip). Radial arm maze tests revealed severe learning impairment, suggesting deficits in working memory. In subjects that were able to ultimately solve the maze, performance deficits were documented on re-learning the same task. The memory-based deficits observed in these animals are similar to human antegrade amnesia that has been reported after DomA exposure (Nakajima and Potvin, 1992).
In humans, the hallmark of DomA-induced neurotoxicity is the rather dramatic disruption of memory processing. Clinical evaluation of 14 adult
human subjects poisoned by DomA (after the outbreak in Canada) revealed that the majority of them (12/14) had severe antegrade memory deficits with
relative preservation of higher cortical functions, since the patients were unable to remember events that occurred after DomA intoxication and had difficulty
recalling new information (reviewed in Pulido, 2008; Grant et al., 2010).
In a separate clinical report of one case, a patient that received treatment at
the hospital for DomA poisoning showed memory impairment which was resolved after three weeks (reviewed in Pulido, 2008; Grant et al., 2010). Other
symptoms of the syndrome include nausea, vomiting, abdominal cramps, diarrhoea, headache, unstable blood pressure, cardiac arrhythmias and
neurological dysfunction, including coma and seizures (reviewed in Pulido, 2008; Grant et al., 2010).
Treatment of female Sprague-Dawley rats with 0, 1, 2, 4, or 7.5 mg domoic acid/kg of body weight for 24 h caused neurobehavioural changes at doses above 4 mg/kg of body weight characterised by unequivocal behavioural and neurological signs leading to partial seizures and status epilepticus(Tryphonas et al., 1990).Similar effects were observed in other in vivio studies ( Fuquay et al., 2012; Muha and Ramsdell, 2011).
The exposed zebrafish from the 36-week treatment with DomA showed no visible signs of neurobehavioral excitotoxicity (i.e.circle- or spiral-swimming) when observed over a 30–45 min period following each injection (Hiolski et al., 2014).
The latencies measured during training sessions did not differ among treated and not treated animals but the step-through latency in the 24 h retention trial was significantly lowered in DomA-exposed mice (2 mg/kg once a day for 3 weeks) (Lu et al., 2012). DomA-treated mice had longer escape latencies compared to controls in Morris water maze. The same group reported that DomA-treated mice (2 mg/kg once a day for 3 weeks)compared to controls showed a decrease (4.5 fold) in the step-through latency in the 24 h retention trial, a decrease (4 fold) in the number of crossings over the exact former location of the platform and a reduction (3 fold) in the time spent in the target quadrant (where the platform was located during hidden platform training) during the MWM task probe test (Wu et al., 2013, Wu et al, 2012). In this study FoxO1 knockdown reversed the cognitive deficits induced by DA in mice (Wu et al., 2013).
Adult male and female Sprague Dawley rats received a single intraperitoneal injection of DomA (0, 1.0, 1.8 mg/kg). These low levels of DomA showed that
males may be more susceptible to severe neurotoxicity, whereas females are affected more quickly as it increased locomotor and grooming activity after monitoring behaviour for 3h (Baron et al., 2013).
Glufosinate (GLF):
1. GLF impairs neuronal network function.
The networks of cortical rat neurons were exposed to glufosinate (GLF) and its primary metabolite N-acetylglufosinate (NAcGLF) and electrical activity was measured using microelectrode array (MEA). The MEA recordings showed the concentration-responses for GLF and NAcGLF on network mean firing rates (MFR) that were biphasic, increasing at lower concentrations, decreasing below control levels at higher concentrations (similarly to NMDA). Increases in MFR occurred between 100–300 uM for NAcGLF (190% control, maximum) and 10–1000 uM for GLF (340% control, maximum) indicating that GLF is affecting neuronal network function (Lantz et al., 2014). Toxicokinetic data from reports of intentional human poisonings indicate that GLF concentrations in the CNS could reach levels high enough to lead to effects mediated via NMDARs (Watanabe and Sano, 1998).
Direct activation of NMDARs by GLF is also suggested by in vivo studies where three NMDA receptor antagonists, dizocilpine, LY235959, and Compound 40, and AMPA/KA antagonist, NBQX, were co-administrated with glufosinate ammonium (80 mg/kg, intraperitoneally) in mice. Statistical analyses showed that the NMDA receptor antagonists markedly inhibited the GLF-induced convulsions, while the AMPA/KA receptor antagonist had no effect. These results suggest that the convulsion caused by glufosinate ammonium were mediated through NMDA receptors (Matsumura et al., 2001).
2. GLF exposure triggers convulsions and memory impairment.
GLF expsoure produces moderate to severe convulsions and memory loss (Koyama et al., 1994; Watanabe and Sano, 1998; Ohtake et al., 2001; Park et al., 2006, 2013; Mao et al., 2011a and b, 2012), as well as causes structural changes to several brain regions, including the cortex and hippocampus (Calas et al., 2008; Meme et al., 2009; Park et al., 2006 ), two brain structures rich in NMDARs that play an important role in learning and memory processes.
• A 64 year old patient who ingested GLF suffered mental disturbances and later developed generalized convulsions, impaired respiration and circulatory failure. During recovery he exhibited loss of short-term memory (retrograde and anterograde amnesia) (Watanabe and Sano, 1998).
• Similarly, a 34-yr-old man who ingested glufosinate ammonium developed mental deterioration (Park et al., 2013).
• Retrograde amnesia has been reported following acute GLF toxicity in humans (Park et al., 2006).
• Chronic GLA (glufosinate-ammonium) treatments with 5 and 10mg/kg induce mild memory impairments and a modification
of hippocampal texture in mice. It is suggested that these modifications may be causally linked one to another.
Hippocampal MRI texture and spatial memory alterations might be the consequences of hippocampal glutamate homeostasis modification (Calas et al., 2008).
• Spatial memory impairment was observed in mice after chronic exposure to as low as 2.5 mg/kg of GLF (Calas et al.,2008; Meme et al., 2009).

Uncertainties and inconsistencies:
One of the most difficult issues for neuroscientists is to link neuronal network function to cognition, including learning and memory. It is still unclear
exactly what modifications in neuronal circuits need to happen in order to alter motor behaviour as it is recorded in a learning and memory test
(Mayford et al., 2012), meaning that there is no clear understanding about how these two KEs are connected.
It is unclear whether GLF affects only glutamatergic systems since other potential mechanisms underlying GLF neurotoxicity have not been widely investigated.
Based on the existing data it is understood that exposure to GLF or NAcGLF could disrupt the neuronal network function through disruption of glutamatergic neurotransmission but further work is required to clarify molecular mechanisms that cause impairment of memory.

Quantitative understanding:
Is it known how much change in the first event is needed to impact the second?
Are there known modulators of the response-response relationships?
Are there models or extrapolation approaches that help describe those relationships?
Quantitative evaluation of this KER does not exist.

Taxonomic applicability:
Administration of DomA (9.0 mg DomA kg(-1) bw, i.p.) to Sparus aurata (seabream) caused neurological disturbances such as swimming in a circle, in a
spiral, or upside down, that were reversed 24 hours after exposure (Nogueira et al., 2010).
In rainbow trout (Oncorhynchus mykiss), DomA (0.75 mg/kg bw) administration caused increased aggressive behaviour 30 min after exposure compared
to controls (Bakke et al., 2010).

References:
Bakke MJ, Hustoft HK, Horsberg TE., Subclinical effects of saxitoxin and domoic acid on aggressive behaviour and monoaminergic turnover in rainbow trout (Oncorhynchus mykiss). Aquat Toxicol., 2010, 99: 1-9.
Baron AW, Rushton SP, Rens N, Morris CM, Blain PG, Judge SJ., Sex differences in effects of low level domoic acid exposure. Neurotoxicology, 2013, 34: 1-8.
Benke TA1, Lüthi A, Isaac JT, Collingridge GL., Modulation of AMPA receptor unitary conductance by synaptic activity. Nature, 1998, 25: 793-7.
Calabrese B, Saffin JM, Halpain S. Activity-dependent dendritic spine shrinkage and growth involve downregulation of cofilin via distinct mechanisms. PLoS One, 2014, 16;9(4):e94787.
Calas AG, Richard O, Même S, Beloeil JC, Doan BT, Gefflaut T, Même W, Crusio WE, Pichon J, Montécot C. Chronic exposure to glufosinate-ammonium induces spatial memory impairments, hippocampal MRI modifications and glutamine synthetase activation in mice. Neurotoxicology. 2008, 29(4): 740-7
Chen LY, Rex CS, Casale MS, Gall CM, Lynch G., Changes in synaptic morphology accompany actin signaling during LTP. J Neurosci., 2007, 27: 5363–5372.
Clayton EC, Peng YG, Means LW, Ramsdell JS. Working memory deficits induced by single but not repeated exposures to domoic acid. Toxicon. 1999, 37: 1025-1039.
D'Hooge R, De Deyn PP., Applications of the Morris water maze in the study of learning and memory. Brain Res Brain Res Rev., 2001, 36: 60-90.
Fuquay JM, Muha N, Pennington PL, Ramsdell JS., Domoic acid induced status epilepticus promotes aggressive behavior in rats. Physiol Behav., 2012, 105: 315-320.
Grant KS, Burbacher TM, Faustman EM, Gratttan L., Domoic acid: neurobehavioral consequences of exposure to a prevalent marine biotoxin. Neurotoxicol Teratol., 2010, 32: 132-141.
Grunwald T, Beck H, Lehnertz K, Blümcke I, Pezer N, Kurthen M, Fernández G, Van Roost D, Heinze HJ, Kutas M, Elger CE.. Evidence relating human verbal memory to hippocampal N-methyl-D-aspartate receptors. Proc Natl Acad Sci U S A., 1999, 96: 12085-12089.
Hiolski EM, Kendrick PS, Frame ER, Myers MS, Bammler TK, Beyer RP, Farin FM, Wilkerson HW, Smith DR, Marcinek DJ, Lefebvre KA., Chronic low-level domoic acid exposure alters gene transcription and impairs mitochondrial function in the CNS. Aquat Toxicol., 2014, 155: 151-9.
Koyama K, Andou Y, Saruki K, Matsuo H., Delayed and severe toxicities of a herbicide containing glufosinate and a surfactant. Vet Hum Toxicol., 1994, 36: 17–8.
Kuhlmann AC, Guilarte TR., The peripheral benzodiazepine receptor is a sensitive indicator of domoic acid neurotoxicity. Brain Res., 1997, 751: 281-288.
Lantz SR, Mack CM, Wallace K, Key EF, Shafer TJ, Casida JE., Glufosinate binds to N-methyl-D-aspartate receptors and increases neuronal network activity in vitro. Neurotoxicology, 2014, 45:38-47.
Lu J, Wu DM, Zheng YL, Hu B, Cheng W, Zhang ZF., Purple sweet potato color attenuates domoic acid-induced cognitive deficits by promoting estrogen receptor-α-mediated mitochondrial biogenesis signaling in mice. Free Radic Biol Med., 2012, 52: 646-59.
Lynch G, Cox CD, Gall CM., Pharmacological enhancement of memory or cognition in normal subjects. Front Syst Neurosci., 2014, 8: 90-103.
MacDonald JF1, Jackson MF., Beazely MAHippocampal long-term synaptic plasticity and signal amplification of NMDA receptors. Crit Rev Neurobiol., 2006, 18: 71-84.
Mao Y-C, Hung D-Z, Wu M-L, Tsai W-J, Wang L-M, Ger J, et al. Acute human glufosinatecontaining herbicide poisoning. Clin Toxicol., 2012, 5: 1–7.
Mao Y-C, Wang J-D, Hung D-Z, Deng J-F, Yang C-C., Hyperammonemia following glufosinate-containing herbicide poisoning: a potential marker of severe neurotoxicity. Clin Toxicol (Phila), 2011a, 49: 48–52.
Mao Y-C, Yang C-C. Response to ‘‘Hyperammonemia following glufosinate-containing herbicide poisoning: A potential marker of severe neurotoxicity’’ by Yan-Chido Mao et al., Clin Toxicol (Phila) 2011b; 49: 48–52. Clin Toxicol 2011;49(July (6)): 513.
Mayford M, Siegelbaum SA, Kandel ER., Synapses and memory storage. Cold Spring Harb Perspect Biol., 2012:4(6). pii: a005751.
Meme S, Calas A-G, Monte´ cot C, Richard O, Gautier H, Gefflaut T, et al., MRI characteri- zation of structural mouse brain changes in response to chronic exposure to the glufosinate ammonium herbicide. Toxicol Sci 2009, 111: 321–30.
Matsumura N, Takeuchi C, Hishikawa K, Fujii T, Nakaki T., Glufosinate ammonium induces convulsion through N-methyl-D-aspartate receptors in mice. Neurosci Lett., 2001, 304(1-2): 123-5.
Morris RG, Anderson E, Lynch GS, Baudry M.,Selective impairment of learning and blockade of long-term potentiation by an N-methyl-Daspartate receptor antagonist, AP5. Nature, 1986, 319: 774-776.
Muha N, Ramsdell JS., Domoic acid induced seizures progress to a chronic state of epilepsy in rats. Toxicon., 2011, 57: 168-171.
Nakajima S, Potvin JL., Neural and behavioural effects of domoic acid, an amnesic shellfish toxin, in the rat. Can J Psychol., 1992, 46: 569-581.
Nogueira I, Lobo-da-Cunha A, Afonso A, Rivera S, Azevedo J, Monteiro R, Cervantes R, Gago-Martinez A, Vasconcelos V., Toxic effects of domoic acid in the seabream Sparus aurata. Mar Drugs, 2010, 8: 2721-232.
Ohtake T, Yasuda H, Takahashi H, Goto T, Suzuki K, Yonemura K, et al., Decreased plasma and cerebrospinal fluid glutamine concentrations in a patient with bialaphos poisoning. Hum Exp Toxicol., 2001, 20: 429–34.
Park JS1, Kwak SJ, Gil HW, Kim SY, Hong SY., Glufosinate herbicide intoxication causing unconsciousness, convulsion, and 6th cranial nerve palsy. J Korean Med Sci., 2013, 28:1687-9.
Park HY, Lee PH, Shin DH, Kim GW., Anterograde amnesia with hippocampal lesions following glufosinate intoxication. Neurology, 2006, 67:914–5.
Petrie BF, Pinsky C, Standish NM, Bose R, Glavin GB., Parenteral domoic acid impairs spatial learning in mice. Pharmacol Biochem Beh., 1992, 41: 211-214.
Pulido OM., Domoic acid toxicologic pathway: a review. Mar Drugs, 2008, 6:180-219.
Saar D, Barkai E. (2003) Long-term modifications in intrinsic neuronal properties and rule learning in rats. Eur J Neurosci. 17: 2727-2734.
Sobotka TJ, Brown R, Quander DY, Jackson R, Smith M, Long SA, Barton CN, Rountree RL, Hall S, Eilers P, Johannessen JN, Scallet AC., Domoic acid: neurobehavioral and neurohistological effects of low-dose exposure in adult rats. Neurotoxicol Teratol., 1996, 18: 659-670.
Tryphonas L, Truelove J, Nera E, Iverson F., Acute neurotoxicity of domoic acid in the rat. Toxicol Pathol., 1990, 18: 1-9.
Watanabe T, Sano T., Neurological effects of glufosinate poisoning with a brief review. Hum Exp Toxicol., 1998, 17(1): 35-9.
Wu DM, Lu J, Zheng YL, Zhang YQ, Hu B, Cheng W, Zhang ZF, Li MQ., Small interfering RNA-mediated knockdown of protein kinase C zeta attenuates domoic acid-induced cognitive deficits in mice. Toxicol Sci., 2012, 128: 209-222.
Wu DM, Lu J, Zhang YQ, Zheng YL, Hu B, Cheng W, Zhang ZF, Li MQ., Ursolic acid improves domoic acid-induced cognitive deficits in mice. Toxicol Appl Pharmacol., 2013, 271: 27-36.
Retrieved from https://aopkb.org/aopwiki/index.php/?oldid=23557